MNXR163878: reaction in the MetaNetX namespace

Reaction: 2-oxindole-3-acetate (MNXM1363657) + CO2 (MNXM13) + succinate (MNXM25) = 2-oxoglutarate (MNXM1368744) + (indol-3-yl)acetate (MNXM383) + O2 (MNXM735438)
Mass and charge balanced.
Compounds:
- 2-oxindole-3-acetate (MNXM1363657; chebi:188445), C10H8NO3, charge -1, SMILES O=C([O-])CC1C(=O)NC2=C1C=CC=C2
- CO2 (MNXM13; chebi:16526), CO2, charge 0, SMILES O=C=O
- succinate (MNXM25; chebi:30031), C4H4O4, charge -2, SMILES O=C([O-])CCC(=O)[O-]
- 2-oxoglutarate (MNXM1368744; chebi:16810), C5H4O5, charge -2, SMILES O=C([O-])CCC(=O)C(=O)[O-]
- (indol-3-yl)acetate (MNXM383; chebi:30854), C10H8NO2, charge -1, SMILES O=C([O-])CC1=CNC2=C1C=CC=C2
- O2 (MNXM735438; chebi:15379), O2, charge 0, SMILES O=O
EC numbers: 1.14.11.-

The same reaction in each source database:
- KEGG R12501: Indole-3-acetate + 2-Oxoglutarate + Oxygen <=> 2-Oxoindole-3-acetate + Succinate + CO2
